Regulator: HLTF
Type: protein
Organism: Homo sapiens
Identifier: Q14527
Protein name: DNA-dependent ATPase/E3 ubiquitin-protein ligase HLTF

Targets:
HLTF increases the expression of HBB by transcriptional regulation (indirect). PMID 11756191
HLTF increases the expression of OCA2 by transcriptional regulation (indirect). PMID 22234890
HLTF up-regulates the activity of PCNA by ubiquitination. PMID 21845734